Reaction: H2O + p-Nitrophenyl-beta-L-arabinopyranoside <-> p-Nitrophenol + beta-L-Arabinopyranoside (SABIO-RK)

Sulfolobus solfataricus: alpha-galactosidase (EC 3.2.1.22), galS (Q97U94). Source: Identification of a novel alpha-galactosidase from the hyperthermophilic archaeon Sulfolobus solfataricus (PMID 16547025).
  - H2O + p-Nitrophenyl-beta-L-arabinopyranoside => p-Nitrophenol + beta-L-Arabinopyranoside; pH 5, 80 °C; Km(p-Nitrophenyl-beta-L-arabinopyranoside) 0.0374 ± 0.0022 M